SLC6A3 (Homo sapiens): relations recorded in Recon X
These relations were computed from reaction records, so a cited paper may support only one of the underlying steps.

SLC6A3 catalyses a step that follows the step catalysed by ATP1A1 [PMID 2430951, 2477373, 2559024, 2838329, 8798450, 8833915 and 14 more]; ATP1A2 [PMID 2430951, 2477373, 2559024, 2838329, 8798450, 8833915 and 14 more]; ATP1A3 [PMID 2430951, 2477373, 2559024, 2838329, 8798450, 8833915 and 14 more]; ATP1A4 [PMID 2430951, 2477373, 2559024, 2838329, 8798450, 8833915 and 14 more]; ATP1B1 [PMID 2430951, 2477373, 2559024, 2838329, 8798450, 8833915 and 14 more]; ATP1B2 [PMID 2430951, 2477373, 2559024, 2838329, 8798450, 8833915 and 14 more]; ATP1B3 [PMID 2430951, 2477373, 2559024, 2838329, 8798450, 8833915 and 14 more]; ATP1B4 [PMID 8833915, 9159180, 10456317, 12719981]; CLTRN [PMID 12719981, 15632147, 18195088, 18400692, 19184091, 19657969]; DBH [PMID 12719981]; MOXD1 [PMID 12719981]; PRDX6 [PMID 9164836, 12719981]; RRM1 [PMID 1324004, 2206910, 12719981, 14722772, 15166008, 16956961 and 2 more]; RRM2 [PMID 1324004, 2206910, 12719981, 14722772, 15166008, 16956961 and 2 more]; RRM2B [PMID 1324004, 2206910, 12719981, 14722772, 15166008, 16956961 and 2 more]; SLC10A2 [PMID 6469982, 7592981, 8132774, 9109432, 12719981, 12851823 and 1 more]; SLC12A1 [PMID 7629105, 8640224, 10617769, 12657561, 12719981, 12739168]; SLC12A3 [PMID 8528245, 8670281, 8812482, 12719981, 12739168]; SLC13A1 [PMID 10811962, 11161786, 12719981]; SLC13A2 [PMID 8946005, 8967342, 12177002, 12445824, 12719981]; SLC13A3 [PMID 10099705, 10794676, 12719981]; SLC13A4 [PMID 10535998, 12719981, 15607730]; SLC13A5 [PMID 8946005, 8967342, 12177002, 12445824, 12719981]; SLC17A1 [PMID 8815811, 12719981, 12750889, 12759754, 12811560]; SLC17A2 [PMID 8815811, 12719981, 12750889, 12759754, 12811560].
SLC6A3 catalyses a step that follows the step catalysed by SLC17A3 [PMID 8815811, 12719981, 12750889, 12759754, 12811560]; SLC17A4 [PMID 8815811, 12719981, 12750889, 12759754, 12811560]; SLC18A2 [PMID 10889531, 12519779, 12719981, 12827358, 15383652, 17478680 and 3 more]; SLC1A1 [PMID 12719981, 14530974]; SLC1A2 [PMID 12719981, 14530974]; SLC1A4 [PMID 11824937, 12719981, 14502423, 14530974]; SLC1A5 [PMID 12719981, 14530974]; SLC1A6 [PMID 12719981, 14530974]; SLC1A7 [PMID 12719981, 14530974]; SLC20A1 [PMID 8815811, 12719981, 12750889, 12759754, 12811560]; SLC22A2 [PMID 12719981, 12883891]; SLC22A3 [PMID 12719981, 12883891]; SLC22A5 [PMID 10747860, 10891391, 10930503, 11133652, 11325958, 12719981 and 1 more]; SLC23A1 [PMID 10471399, 10556483, 10556521, 10631088, 11396616, 12719981 and 3 more]; SLC24A2 [PMID 9478004, 10484410, 10662833, 11294880, 12379639, 12719981 and 1 more]; SLC24A3 [PMID 9478004, 10484410, 10662833, 11294880, 12379639, 12719981 and 1 more]; SLC25A20 [PMID 10823827, 12719981]; SLC27A2 [PMID 10479480, 12719981, 12856180, 15522816]; SLC27A3 [PMID 9878842, 12719981, 12856180, 15522816]; SLC27A4 [PMID 9878842, 12719981, 12856180, 15522816]; SLC27A5 [PMID 10479480, 12719981, 12856180, 15522816]; SLC28A2 [PMID 12719981, 12856181]; SLC28A3 [PMID 12719981, 12856181]; SLC34A2 [PMID 8815811, 12719981, 12750889, 12759754, 12811560]; SLC34A3 [PMID 8815811, 12719981, 12750889, 12759754, 12811560].
SLC6A3 catalyses a step that follows the step catalysed by SLC38A1 [PMID 1348489, 1376926, 7534987, 8954799, 10391915, 10747860 and 10 more]; SLC38A2 [PMID 1348489, 7534987, 8954799, 10747860, 10891391, 10930503 and 8 more]; SLC38A3 [PMID 10823827, 12719981, 12845534, 18195088]; SLC38A4 [PMID 1348489, 1376926, 7534987, 8954799, 10391915, 10747860 and 10 more]; SLC38A5 [PMID 10823827, 12719981, 12845534, 18195088]; SLC3A1 [PMID 12719981, 14770310]; SLC3A2 [PMID 1348489, 1376926, 7534987, 8954799, 10391915, 10891391 and 10 more]; SLC4A10 [PMID 12719981, 14722772]; SLC4A7 [PMID 9235899, 9651366, 10347222, 10362779, 10545938, 10889531 and 10 more]; SLC4A8 [PMID 12719981, 14722772]; SLC5A1 [PMID 1372904, 2490366, 7537337, 7789985, 8063771, 8559252 and 11 more]; SLC5A10 [PMID 1372904, 1415574, 7537337, 7789985, 8282810, 11133510 and 4 more]; SLC5A11 [PMID 1372904, 7537337, 7789985, 12039040, 12133831, 12719981 and 2 more]; SLC5A12 [PMID 1372904, 1415574, 7537337, 7789985, 8282810, 11133510 and 4 more]; SLC5A2 [PMID 1372904, 1415574, 7537337, 7789985, 8282810, 11133510 and 4 more]; SLC5A3 [PMID 1372904, 1415574, 2490366, 7537337, 7789985, 8063771 and 15 more]; SLC5A5 [PMID 1372904, 2490366, 7537337, 7789985, 8063771, 8559252 and 9 more]; SLC5A7 [PMID 11027560, 11068039, 12675135, 12719981]; SLC5A9 [PMID 1372904, 1415574, 7537337, 7789985, 8282810, 11133510 and 5 more]; SLC6A1 [PMID 12719981]; SLC6A11 [PMID 12719981]; SLC6A12 [PMID 12719981]; SLC6A13 [PMID 12719981]; SLC6A14 [PMID 1348489, 1376926, 7534987, 8954799, 10391915, 10747860 and 12 more]; SLC6A2 [PMID 12719981].
SLC6A3 catalyses a step that follows the step catalysed by SLC6A20 [PMID 12719981, 15632147, 18195088, 18400692, 19184091, 19657969]; SLC6A4 [PMID 12719981, 17203304, 17250655]; SLC6A5 [PMID 12719981]; SLC6A6 [PMID 1324004, 2206910, 8010975, 12719981, 15166008, 16956961 and 2 more]; SLC6A7 [PMID 12719981]; SLC6A8 [PMID 12719981]; SLC7A1 [PMID 1348489, 1376926, 7534987, 8954799, 10391915, 10747860 and 10 more]; SLC7A2 [PMID 1348489, 1376926, 7534987, 8954799, 10391915, 10747860 and 10 more]; SLC7A3 [PMID 1348489, 1376926, 7534987, 8954799, 10391915, 10747860 and 10 more]; SLC7A5 [PMID 12719981, 14770309, 14770310]; SLC7A6 [PMID 11546643, 12719981, 14770309, 14770310, 18195088]; SLC7A7 [PMID 11546643, 12719981, 14770310, 18195088]; SLC7A9 [PMID 12719981, 12811560]; SLC8A2 [PMID 2484986, 12406570, 12719981]; SLC9A1 [PMID 2536298, 2581505, 7631746, 7759094, 8199403, 8595899 and 4 more]; SLC9A2 [PMID 2536298, 2581505, 7631746, 7759094, 8199403, 8595899 and 4 more]; SLC9A3 [PMID 2536298, 2581505, 7631746, 7759094, 8199403, 8595899 and 4 more]; SLC9A4 [PMID 2536298, 2581505, 7631746, 7759094, 8199403, 8595899 and 4 more]; SLC9A7 [PMID 11279194, 12719981, 15522866]; SLC9A8 [PMID 11279194, 12719981, 15522866].
SLC6A3 catalyses a step that precedes the step catalysed by AOC1 [PMID 8920635, 9653080, 12719981, 15035803]; AOC2 [PMID 8920635, 9653080, 12719981, 15035803]; AOC3 [PMID 8920635, 9653080, 12719981, 15035803]; ATP1A1 [PMID 2430951, 2477373, 2559024, 2838329, 8798450, 8833915 and 12 more]; ATP1A2 [PMID 2430951, 2477373, 2559024, 2838329, 8798450, 8833915 and 12 more]; ATP1A3 [PMID 2430951, 2477373, 2559024, 2838329, 8798450, 8833915 and 12 more]; ATP1A4 [PMID 2430951, 2477373, 2559024, 2838329, 8798450, 8833915 and 12 more]; ATP1B1 [PMID 2430951, 2477373, 2559024, 2838329, 8798450, 8833915 and 12 more]; ATP1B2 [PMID 2430951, 2477373, 2559024, 2838329, 8798450, 8833915 and 12 more]; ATP1B3 [PMID 2430951, 2477373, 2559024, 2838329, 8798450, 8833915 and 12 more]; ATP1B4 [PMID 8833915, 9159180, 10456317, 12719981]; CLTRN [PMID 12719981, 15632147, 18195088, 18400692, 19184091, 19657969]; COMT [PMID 1847521, 6693904, 7057187, 7082642, 7703232, 10581325 and 17 more]; COMTD1 [PMID 12719981]; DBH [PMID 567644, 12719981, 14416204]; MAOA [PMID 6408492, 8920635, 9653080, 10889531, 11719704, 11812236 and 13 more]; MAOB [PMID 8920635, 9653080, 11719704, 12719981, 15035803, 16005927 and 12 more]; MOXD1 [PMID 12719981]; PNMT [PMID 12719981]; PRDX6 [PMID 9164836, 12719981]; RRM1 [PMID 1324004, 2206910, 12719981, 14722772, 15166008, 16956961 and 2 more]; RRM2 [PMID 1324004, 2206910, 12719981, 14722772, 15166008, 16956961 and 2 more]; RRM2B [PMID 1324004, 2206910, 12719981, 14722772, 15166008, 16956961 and 2 more]; SLC10A2 [PMID 6469982, 7592981, 8132774, 9109432, 12719981, 12851823 and 1 more]; SLC12A1 [PMID 7629105, 8640224, 10617769, 12657561, 12719981, 12739168].
SLC6A3 catalyses a step that precedes the step catalysed by SLC12A3 [PMID 8528245, 8670281, 8812482, 12719981, 12739168]; SLC13A1 [PMID 10811962, 11161786, 12719981]; SLC13A2 [PMID 8946005, 8967342, 12177002, 12445824, 12719981]; SLC13A3 [PMID 10099705, 10794676, 12719981]; SLC13A4 [PMID 10535998, 12719981, 15607730]; SLC13A5 [PMID 8946005, 8967342, 12177002, 12445824, 12719981]; SLC17A1 [PMID 8815811, 12719981, 12750889, 12759754, 12811560]; SLC17A2 [PMID 8815811, 12719981, 12750889, 12759754, 12811560]; SLC17A3 [PMID 8815811, 10889531, 12719981, 12750889, 12759754, 12811560 and 1 more]; SLC17A4 [PMID 8815811, 12719981, 12750889, 12759754, 12811560]; SLC18A2 [PMID 8095030, 10889531, 12719981, 12827358, 15383652, 16339215 and 1 more]; SLC1A1 [PMID 12719981, 14530974]; SLC1A2 [PMID 12719981, 14530974]; SLC1A4 [PMID 11824937, 12719981, 14502423, 14530974]; SLC1A5 [PMID 12719981, 14530974]; SLC1A6 [PMID 12719981, 14530974]; SLC1A7 [PMID 12719981, 14530974]; SLC20A1 [PMID 8815811, 12719981, 12750889, 12759754, 12811560]; SLC22A2 [PMID 12719981, 12883891]; SLC22A3 [PMID 12719981, 12883891]; SLC22A5 [PMID 10747860, 10891391, 10930503, 11133652, 11325958, 12719981 and 1 more]; SLC23A1 [PMID 10471399, 10556483, 10556521, 10631088, 11396616, 12719981 and 3 more]; SLC24A2 [PMID 9478004, 10484410, 10662833, 11294880, 12379639, 12719981 and 1 more]; SLC24A3 [PMID 9478004, 10484410, 10662833, 11294880, 12379639, 12719981 and 1 more]; SLC25A20 [PMID 10823827, 12719981].
SLC6A3 catalyses a step that precedes the step catalysed by SLC27A2 [PMID 10479480, 12719981, 12856180, 15522816]; SLC27A3 [PMID 9878842, 12719981, 12856180, 15522816]; SLC27A4 [PMID 9878842, 12719981, 12856180, 15522816]; SLC27A5 [PMID 10479480, 12719981, 12856180, 15522816]; SLC28A2 [PMID 12719981, 12856181]; SLC28A3 [PMID 12719981, 12856181]; SLC34A2 [PMID 8815811, 12719981, 12750889, 12759754, 12811560]; SLC34A3 [PMID 8815811, 12719981, 12750889, 12759754, 12811560]; SLC38A1 [PMID 1348489, 1376926, 7534987, 8954799, 10391915, 10747860 and 10 more]; SLC38A2 [PMID 1348489, 7534987, 8954799, 10747860, 10891391, 10930503 and 8 more]; SLC38A3 [PMID 10823827, 12719981, 12845534, 18195088]; SLC38A4 [PMID 1348489, 1376926, 7534987, 8954799, 10391915, 10747860 and 10 more]; SLC38A5 [PMID 10823827, 12719981, 12845534, 18195088]; SLC3A1 [PMID 12719981, 14770310]; SLC3A2 [PMID 1348489, 1376926, 7534987, 8954799, 10391915, 10891391 and 10 more]; SLC4A10 [PMID 12719981, 14722772]; SLC4A7 [PMID 9235899, 9651366, 10347222, 10362779, 10545938, 10889531 and 8 more]; SLC4A8 [PMID 12719981, 14722772]; SLC5A1 [PMID 1372904, 2490366, 7537337, 7789985, 8063771, 8559252 and 11 more]; SLC5A10 [PMID 1372904, 1415574, 7537337, 7789985, 8282810, 11133510 and 4 more]; SLC5A11 [PMID 1372904, 7537337, 7789985, 12039040, 12133831, 12719981 and 2 more]; SLC5A12 [PMID 1372904, 1415574, 7537337, 7789985, 8282810, 11133510 and 4 more]; SLC5A2 [PMID 1372904, 1415574, 7537337, 7789985, 8282810, 11133510 and 4 more]; SLC5A3 [PMID 1372904, 1415574, 2490366, 7537337, 7789985, 8063771 and 15 more]; SLC5A5 [PMID 1372904, 2490366, 7537337, 7789985, 8063771, 8559252 and 9 more].
SLC6A3 catalyses a step that precedes the step catalysed by SLC5A7 [PMID 11027560, 11068039, 12675135, 12719981]; SLC5A9 [PMID 1372904, 1415574, 7537337, 7789985, 8282810, 11133510 and 5 more]; SLC6A1 [PMID 12719981]; SLC6A11 [PMID 12719981]; SLC6A12 [PMID 12719981]; SLC6A13 [PMID 12719981]; SLC6A14 [PMID 1348489, 1376926, 7534987, 8954799, 10391915, 10747860 and 12 more]; SLC6A2 [PMID 12719981]; SLC6A20 [PMID 12719981, 15632147, 18195088, 18400692, 19184091, 19657969]; SLC6A4 [PMID 12719981]; SLC6A5 [PMID 12719981]; SLC6A6 [PMID 1324004, 2206910, 8010975, 12719981, 15166008, 16956961 and 2 more]; SLC6A7 [PMID 12719981]; SLC6A8 [PMID 12719981]; SLC7A1 [PMID 1348489, 1376926, 7534987, 8954799, 10391915, 10747860 and 10 more]; SLC7A2 [PMID 1348489, 1376926, 7534987, 8954799, 10391915, 10747860 and 10 more]; SLC7A3 [PMID 1348489, 1376926, 7534987, 8954799, 10391915, 10747860 and 10 more]; SLC7A5 [PMID 12719981, 14770309, 14770310]; SLC7A6 [PMID 11546643, 12719981, 14770309, 14770310, 18195088]; SLC7A7 [PMID 11546643, 12719981, 14770310, 18195088]; SLC7A9 [PMID 12719981, 12811560]; SLC8A2 [PMID 2484986, 12406570, 12719981]; SLC9A1 [PMID 2536298, 2581505, 7631746, 7759094, 8199403, 8595899 and 4 more]; SLC9A2 [PMID 2536298, 2581505, 7631746, 7759094, 8199403, 8595899 and 4 more]; SLC9A3 [PMID 2536298, 2581505, 7631746, 7759094, 8199403, 8595899 and 4 more].
SLC6A3 catalyses a step that precedes the step catalysed by SLC9A4 [PMID 2536298, 2581505, 7631746, 7759094, 8199403, 8595899 and 4 more]; SLC9A7 [PMID 10889531, 11279194, 11940519, 12719981, 15522866]; SLC9A8 [PMID 10889531, 11279194, 12719981, 15522866]; SULT1A2 [PMID 11535246, 12719981, 15293241].
SLC6A3 controls transport of the chemical Sodium [PMID 12719981]; dopaminium(1+) [PMID 10889531, 12719981]; noradrenaline [PMID 12719981].